Complex: Glycodelin complex
Organism: Homo sapiens
Complex Portal accession: CPX-26488
Also called: Progesterone-associated endometrial protein complex; PAEP complex
Assembly: Homodimer

Regulates critical steps during fertilization and interacts with cell-surface receptors in an immunomodulatory capacity. Found in reproductive tiisues, Glycodelin exists in four distinct isoforms, -A, -S, -F and -C which arise from differing N-linked glycosylation at Asn-46 and Asn-81. Glycodelin-A is found in amniotic fluid, the uterine luminal cavity, endometrium decidua and maternal serum, Glycodelin-C in cumulus cells, Glycodelin-F in follicular fluid, luteinized granulosa cells and the oviduct and, Glycodelin-S in seminal plasma and seminal vesicles. All four forms share the same protein core but differ in their glycosylation and in their biological activity. Glycodelin-A's role is attributed to contraceptive and immunosuppressive activities, Glycodelin-C's role to the binding of spermatozoa to the zona pellucida, Glycodelin-F's role to inhibiting spermatozoa-zona pellucida binding, significantly suppressing progesterone-induced acrosome reaction of spermatozoa, and Glycodelin-S's role to binding and maintaining the uncapacitated state of human spermatozoa.

Properties: A 28-30 kDa glycoprotein, Glycodelin has a classical lipocalin-fold with two disulfide bridges but lacks a central pocket inside the beta-barrel which contributes to its low affinity for hydrophobic ligands. A key difference in glycosylation between the different isoforms, for example glycodelin-S is fructose-rich and contains no sialylated glycans.

Gene Ontology: extracellular region (GO:0005576); apoptotic process (GO:0006915); regulation of binding of sperm to zona pellucida (GO:2000359)

Components:
PAEP (Glycodelin, UniProt P09466), 2 copies

Evidence: physical interaction evidence used in manual assertion (ECO:0000353); wwpdb:4R0B
References: PMID 25422905, PMID 17192260, PMID 12202458, PMID 12672671, PMID 15883155